Pathway figure: Glycosylation pathway defects with known immunologic consequences
Paper: Glycans Instructing Immunity: The Emerging Role of Altered Glycosylation in Clinical Immunology. Jonathan J. Lyons, et al. Front Pediatr. 2015;3:54. PMC4463932, F2
Automatic matches of the figure's words to Homo sapiens gene names (unchecked): JAGN1, PMM2, MOGS, SLC35A1, SLC37A4, G6PC3, ALG1, ALG12, SLC35C1, PGM3, CD4, CCR5
Automatic matches of the figure's words to Mus musculus gene names (unchecked): Jagn1, Pmm2, Mogs, Slc35a1, Slc37a4, G6pc3, Alg1, Alg12, Slc35c1, Pgm3, Cd4, Ccr5

Caption: Glycosylation pathway defects with known immunologic consequences. (A) Simplified scheme demonstrating N-linked glycosylation and 10 known gene defects resulting in altered glycosylation and immunologic disease; dashed arrows indicate presence of non-depicted enzymatic steps; question marks depict theoretical blocks for which the mechanistic defect remains speculative. N-glycan formation begins in the cytoplasm (left) where phosphoglucomutase 3 (PGM3) and phosphomannomutase 2 (PMM2) provide key sugar substrate and beta-1,4-mannosyltransferase (ALG1) adds the first mannose. The core glycan is transferred to the ER lumen where alpha-1,6-mannosyltransferase (ALG12) adds an additional mannose and glucose-6-phosphate transporter 1 (SLC37A4) and glucose-6-phosphatase-β (G6PC3) potentially affect availability of glucose to complete the 14-sugar precursor (Glc3Man9 GlcNac2). Following transfer of the growing glycan to a nascent protein, mannosyl-oligosaccharide glucosidase (MOGS) participates in glycan remodeling prior to transit of the glycoprotein to the Golgi, a process facilitated in part by jagunal homolog1 (JAGN1). In the Golgi CMP-sialic acid transporter (SLC35A1) and GDP-fucose transporter 1 (SLC35C1) provide additional sugar substrate to complete complex N-glycan formation. (B) Reduced branching N-glycan pattern seen in patients with PGM3 deficiency (blue) detected using a fluorescently labeled lectin (L-PHA) to quantitate expression on lymphocytes by flow cytometry (green, unstained; red, control). (C) Schematic depiction of HIV infection initiation requiring the interaction of several glycoproteins (CD4, gp120 trimer, and gp41 trimer). Reduced complexity of N-glycans seen in MOGS deficiency, as depicted by the presence of high-mannose residues in this figure, results in impaired viral entry, and reduced infectivity of newly formed virions in vitro. (D) Depiction of impaired leukocyte trafficking due to reduced sialyl-Lewis-X (sLex) binding to E-selectin. SLC35C1 mutations result in leukocyte adhesion deficiency, type 2 (LAD2), and mutations in SLC35A1 result in impaired sLex expression on neutrophils (indicated by red X). In LAD2, this results in a leukocyte trafficking defect in patients and impaired immunity.
